A human disease entry

Genes:
* MAT1A (methionine adenosyltransferase 1A)
* AHCY (adenosylhomocysteinase)
* GNMT (glycine N-methyltransferase)
* ADK (adenosine kinase)

Pathways:
* Cysteine and methionine metabolism (hsa00270)
* Glycine, serine and threonine metabolism (hsa00260)

Networks:
* Methionine metabolism (nt06030)

Name of this disease: Hypermethioninemia
KEGG disease H00184
Category: Inherited metabolic disorder

Hypermethioninemia is an inborn error of methionine metabolism.

Subgroups:
* Methionine adenosyltransferase deficiency
* S-adenosylhomocysteine hydrolase deficiency
* Glycine N-methyltransferase deficiency
* Adenosine kinase deficiency

Classification:
* Human diseases in ICD-11 classification > 05 Endocrine, nutritional or metabolic diseases > Metabolic disorders > Inborn errors of metabolism > 5C50  Inborn errors of amino acid or other organic acid metabolism
* Pathway-based classification of diseases > Amino acid metabolism > nt06030  Methionine metabolism

Cross-references:
* ICD-11: 5C50.B
* MeSH: C564683
* OMIM: 250850 613752 606664 614300

References:
* Mudd SH et al. Isolated hypermethioninemia: measurements of S-adenosylmethionine and choline. Metabolism 49:1542-7 (2000) doi:10.1053/meta.2000.18521
* Mudd SH. Hypermethioninemias of genetic and non-genetic origin: A review. Am J Med Genet C Semin Med Genet 157:3-32 (2011) doi:10.1002/ajmg.c.30293
* Nagao M. [Molecular pathology and DNA diagnosis of phenylketonuria and hypermethioninemia]. Tanpakushitsu Kakusan Koso 43:762-9 (1998) PMID:9612070
* Ubagai T et al. Molecular mechanisms of an inborn error of methionine pathway. Methionine adenosyltransferase deficiency. J Clin Invest 96:1943-7 (1995) PMID:7560086 [MAT1A]
* Baric I et al. S-adenosylhomocysteine hydrolase deficiency in a human: a genetic disorder of methionine metabolism. Proc Natl Acad Sci U S A 101:4234-9 (2004) PMID:15024124 [AHCY]
* Luka Z et al. Mutations in human glycine N-methyltransferase give insights into its role in methionine metabolism. Hum Genet 110:68-74 (2002) PMID:11810299 [GNMT]
* Bjursell MK et al. Adenosine kinase deficiency disrupts the methionine cycle and causes hypermethioninemia, encephalopathy, and abnormal liver function. Am J Hum Genet 89:507-15 (2011) PMID:21963049 [ADK]
